Curated chemical-gene interactions, Comparative Toxicogenomics Database (part 7 of 8)
Organism: Homo sapiens

- [[isoliensinine co-treated with the compound] affects mitotic cell cycle process] which results in increased G2/M transition of mitotic cell cycle, in Intestine, Large, Cell Line, Tumor (PMID 37424111)
- Oxygen deficiency inhibits the reaction [[the compound affects mitotic cell cycle process] which results in increased G2/M transition of mitotic cell cycle], in A549 Cells (PMID 34648812)
- Oxygen deficiency inhibits the reaction [[the compound affects mitotic cell cycle process] which results in increased G2/M transition of mitotic cell cycle], in Lung, Cell Line, Tumor (PMID 34648812)
- [the compound affects mitotic cell cycle process] which results in increased G2/M transition of mitotic cell cycle, in A549 Cells (PMID 34648812)
- [the compound affects mitotic cell cycle process] which results in increased G2/M transition of mitotic cell cycle, in Lung, Cell Line, Tumor (PMID 34648812)
- [FV-429 compound co-treated with the compound] inhibits the reaction [Oxygen deficiency results in increased lipid droplet formation], in A549 Cells (PMID 34648812)
- [FV-429 compound co-treated with the compound] inhibits the reaction [Oxygen deficiency results in increased lipid droplet formation], in Lung, Cell Line, Tumor (PMID 34648812)
- the compound results in increased MAPK cascade, in Ovary, Tumor Cells, Cultured (PMID 10075725)
- the compound results in increased MAPK cascade, in HL-60 Cells (PMID 11160861)
- the compound results in increased MAPK cascade, in Neuroglia, Cell Line, Tumor (PMID 18098270)
- [Tretinoin co-treated with the compound] results in increased MAPK cascade, in Neuroglia, Cell Line, Tumor (PMID 18098270)
- the compound results in increased microtubule bundle formation, in HeLa Cells (PMID 24748653)
- the compound results in increased microtubule polymerization, in Prostate, Cell Line, Tumor (PMID 27769712)
- the compound results in increased microtubule polymerization, in MCF-7 Cells (PMID 29679549)
- the compound affects mitotic cell cycle, in Human Umbilical Vein Endothelial Cells (PMID 20367638)
- [isoliensinine co-treated with the compound] affects mitotic cell cycle process, in Intestine, Large, Cell Line, Tumor (PMID 37424111)
- the compound affects mitotic cell cycle process, in A549 Cells (PMID 34648812)
- the compound affects mitotic cell cycle process, in Lung, Cell Line, Tumor (PMID 34648812)
- the compound affects mitotic cell cycle process, in HeLa Cells (PMID 35569513)
- [the compound affects mitotic cell cycle process] which results in decreased mitotic S phase, in HeLa Cells (PMID 35569513)
- [the compound affects mitotic cell cycle process] which results in increased mitotic G2 phase, in HeLa Cells (PMID 35569513)
- [pinostrobin co-treated with the compound] affects mitotic cell cycle process, in HeLa Cells (PMID 37259354)
- [[pinostrobin co-treated with the compound] affects mitotic cell cycle process] which results in decreased mitotic G1 phase, in HeLa Cells (PMID 37259354)
- [tectochrysin co-treated with the compound] affects mitotic cell cycle process, in HeLa Cells (PMID 37259354)
- [[tectochrysin co-treated with the compound] affects mitotic cell cycle process] which results in increased mitotic S phase, in HeLa Cells (PMID 37259354)
- [voacamine co-treated with the compound] affects mitotic cell cycle process, in Ovary, Cell Line, Tumor (PMID 34856211)
- [[voacamine co-treated with the compound] affects mitotic cell cycle process] which results in decreased mitotic G1 phase, in Ovary, Cell Line, Tumor (PMID 34856211)
- [the compound results in increased negative regulation of mitotic cell cycle] which results in decreased mitotic G1 phase, in PC-3 Cells (PMID 31433962)
- [the compound results in increased negative regulation of mitotic cell cycle] which results in increased mitotic G2 phase, in PC-3 Cells (PMID 31433962)
- [the compound results in increased negative regulation of mitotic cell cycle] which results in increased mitotic prometaphase, in HeLa Cells (PMID 27378817)
- the compound affects mitotic spindle organization, in Retinal Pigment Epithelium, Cell Line, Transformed (PMID 27378817)
- the compound results in decreased mitotic spindle organization, in HeLa Cells (PMID 27378817)
- the compound results in decreased mitotic spindle organization, in Neurons, Cell Line, Tumor (PMID 27378817)
- the compound results in decreased mitotic spindle organization, in Bone and Bones, Cell Line, Tumor (PMID 27378817)
- [the compound results in decreased mitotic spindle organization] which results in increased negative regulation of mitotic cell cycle, in HeLa Cells (PMID 27378817)
- 2-(4-morpholinyl)-8-phenyl-4H-1-benzopyran-4-one inhibits the reaction [[N-(oxo-5,6-dihydrophenanthridin-2-yl)-N,N-dimethylacetamide hydrochloride co-treated with the compound] results in decreased NAD biosynthetic process], in Urinary Bladder, Cell Line, Tumor, Cell Nucleus (PMID 19426673)
- 2-(4-morpholinyl)-8-phenyl-4H-1-benzopyran-4-one inhibits the reaction [[N-(oxo-5,6-dihydrophenanthridin-2-yl)-N,N-dimethylacetamide hydrochloride co-treated with the compound] results in decreased NAD biosynthetic process], in HeLa Cells (PMID 19426673)
- 2-(4-morpholinyl)-8-phenyl-4H-1-benzopyran-4-one inhibits the reaction [the compound results in decreased NAD biosynthetic process], in Urinary Bladder, Cell Line, Tumor, Cell Nucleus (PMID 19426673)
- 2-(4-morpholinyl)-8-phenyl-4H-1-benzopyran-4-one inhibits the reaction [the compound results in decreased NAD biosynthetic process], in HeLa Cells (PMID 19426673)
- [N-(oxo-5,6-dihydrophenanthridin-2-yl)-N,N-dimethylacetamide hydrochloride co-treated with the compound] results in decreased NAD biosynthetic process, in Urinary Bladder, Cell Line, Tumor, Cell Nucleus (PMID 19426673)
- [N-(oxo-5,6-dihydrophenanthridin-2-yl)-N,N-dimethylacetamide hydrochloride co-treated with the compound] results in decreased NAD biosynthetic process, in HeLa Cells (PMID 19426673)
- the compound results in decreased NAD biosynthetic process, in Urinary Bladder, Cell Line, Tumor, Cell Nucleus (PMID 19426673)
- the compound results in decreased NAD biosynthetic process, in HeLa Cells (PMID 19426673)
- [NOTCH1 protein results in decreased susceptibility to the compound] which results in increased negative regulation of apoptotic process, in HeLa Cells (PMID 34048126)
- [[the compound results in decreased regulation of cellular response to drug] which results in increased susceptibility to Triazoles analog] which results in increased negative regulation of cell migration, in A549 Cells (PMID 32217108)
- demethoxycurcumin promotes the reaction [the compound results in increased negative regulation of cell population proliferation], in Urinary Bladder, Cell Line, Tumor (PMID 34291863)
- fangchinoline promotes the reaction [the compound results in increased negative regulation of cell population proliferation], in Lung, Cell Line, Tumor (PMID 37689368)
- [geraniol results in increased susceptibility to the compound] which results in increased negative regulation of cell population proliferation, in PC-3 Cells (PMID 21371438)
- Ivermectin promotes the reaction [the compound results in increased negative regulation of cell population proliferation], in Ovary, Epithelial Cells, Cell Line, Tumor (PMID 28811376)
- [N-((3,5-difluorophenyl)acetyl)alanyl-2-phenylglycine-1,1-dimethylethyl ester results in increased regulation of cellular response to drug] promotes the reaction [the compound results in increased negative regulation of cell population proliferation], in HeLa Cells (PMID 34048126)
- Ondansetron promotes the reaction [the compound results in increased negative regulation of cell population proliferation], in Melanocytes, Cell Line, Tumor (PMID 34654991)
- Orlistat promotes the reaction [the compound results in increased negative regulation of cell population proliferation], in Hepatocytes, Cell Line, Tumor (PMID 30667213)
- the compound promotes the reaction [norcantharidin results in increased negative regulation of cell population proliferation], in Prostate, Cell Line, Tumor (PMID 34272796)
- the compound promotes the reaction [Orlistat results in increased negative regulation of cell population proliferation], in Hepatocytes, Cell Line, Tumor (PMID 30667213)
- [the compound results in decreased regulation of cellular response to drug] inhibits the reaction [the compound results in increased negative regulation of cell population proliferation], in HeLa Cells (PMID 34048126)
- the compound results in increased negative regulation of cell population proliferation, in Mammary Glands, Human, Cell Line, Tumor (PMID 29625142)
- the compound results in increased negative regulation of cell population proliferation, in Hep G2 Cells (PMID 29933105)
- the compound results in increased negative regulation of cell population proliferation, in Ovary, Epithelial Cells, Cell Line, Tumor (PMID 28811376)
- the compound results in increased negative regulation of cell population proliferation, in Hepatocytes, Cell Line, Tumor (PMID 30667213)
- the compound results in increased negative regulation of cell population proliferation, in A549 Cells (PMID 32217108)
- the compound results in increased negative regulation of cell population proliferation, in Urinary Bladder, Cell Line, Tumor (PMID 34291863)
- the compound results in increased negative regulation of cell population proliferation, in Prostate, Cell Line, Tumor (PMID 34272796)
- the compound results in increased negative regulation of cell population proliferation, in HeLa Cells (PMID 34048126)
- the compound results in increased negative regulation of cell population proliferation, in Skin, Fibroblasts, Cells, Cultured (PMID 34654991)
- the compound results in increased negative regulation of cell population proliferation, in Melanocytes, Cell Line, Tumor (PMID 34654991)
- the compound results in increased negative regulation of cell population proliferation, in Lung, Cell Line, Tumor (PMID 37689368)
- [the compound results in increased susceptibility to Ivermectin] which results in increased negative regulation of cell population proliferation, in Ovary, Epithelial Cells, Cell Line, Tumor (PMID 28811376)
- Tropisetron promotes the reaction [the compound results in increased negative regulation of cell population proliferation], in Melanocytes, Cell Line, Tumor (PMID 34654991)
- Verapamil promotes the reaction [the compound results in increased negative regulation of cell population proliferation], in A549 Cells (PMID 32217108)
- andrographolide promotes the reaction [the compound results in increased negative regulation of cellular metabolic process], in Mammary Glands, Human, Cell Line, Tumor (PMID 34000264)
- anethole promotes the reaction [the compound results in increased negative regulation of cellular metabolic process], in Mammary Glands, Human, Cell Line, Tumor (PMID 34000264)
- Mimosine promotes the reaction [the compound results in increased negative regulation of cellular metabolic process], in Mammary Glands, Human, Cell Line, Tumor (PMID 34000264)
- the compound results in increased negative regulation of cellular metabolic process, in Mammary Glands, Human, Cell Line, Tumor (PMID 34000264)
- Silybin promotes the reaction [the compound results in increased negative regulation of cellular metabolic process], in Mammary Glands, Human, Cell Line, Tumor (PMID 34000264)
- [[the compound results in decreased regulation of cellular response to drug] which results in increased susceptibility to Triazoles analog] which results in increased negative regulation of epithelial to mesenchymal transition, in A549 Cells (PMID 32217108)
- the compound results in increased negative regulation of G0 to G1 transition, in Melanocytes, Cell Line, Tumor (PMID 34654991)
- the compound promotes the reaction [norcantharidin results in increased negative regulation of G2/M transition of mitotic cell cycle], in Prostate, Cell Line, Tumor (PMID 34272796)
- [the compound results in decreased response to antineoplastic agent] inhibits the reaction [the compound results in increased negative regulation of G2/M transition of mitotic cell cycle], in Ovary, Cell Line, Tumor (PMID 29618387)
- the compound results in increased negative regulation of G2/M transition of mitotic cell cycle, in A549 Cells (PMID 31170432)
- the compound results in increased negative regulation of G2/M transition of mitotic cell cycle, in Prostate, Cell Line, Tumor (PMID 34272796)
- the compound results in increased negative regulation of G2/M transition of mitotic cell cycle, in Melanocytes, Cell Line, Tumor (PMID 34654991)
- Ondansetron promotes the reaction [the compound results in increased negative regulation of mitochondrial membrane potential], in Melanocytes, Cell Line, Tumor (PMID 34654991)
- the compound results in increased negative regulation of mitochondrial membrane potential, in Melanocytes, Cell Line, Tumor (PMID 34654991)
- Tropisetron promotes the reaction [the compound results in increased negative regulation of mitochondrial membrane potential], in Melanocytes, Cell Line, Tumor (PMID 34654991)
- [Gallic Acid co-treated with the compound] results in increased negative regulation of mitotic cell cycle, in MCF-7 Cells (PMID 33002289)
- the compound results in increased negative regulation of mitotic cell cycle, in HeLa Cells (PMID 24748653, 33422634)
- the compound results in increased negative regulation of mitotic cell cycle, in HCT116 Cells (PMID 27378817)
- the compound results in increased negative regulation of mitotic cell cycle, in PC-3 Cells (PMID 31433962)
- [the compound results in increased negative regulation of mitotic cell cycle] which results in increased expression of CCNB1 protein, in HeLa Cells (PMID 27378817)
- [norcantharidin co-treated with the compound] results in increased negative regulation of protein localization to nucleus, in Prostate, Cell Line, Tumor (PMID 34272796)
- [[norcantharidin co-treated with the compound] results in increased negative regulation of protein localization to nucleus] which affects the localization of SIRT7 protein, in Prostate, Cell Line, Tumor (PMID 34272796)
- Aclarubicin inhibits the reaction [the compound results in increased nucleic acid phosphodiester bond hydrolysis], in HT29 Cells (PMID 11062742)
- Aclarubicin inhibits the reaction [the compound results in increased nucleic acid phosphodiester bond hydrolysis], in HL-60 Cells (PMID 11062742)
- the compound results in increased nucleic acid phosphodiester bond hydrolysis, in HT29 Cells (PMID 11062742)
- the compound results in increased nucleic acid phosphodiester bond hydrolysis, in HL-60 Cells (PMID 11062742)
- [the compound results in increased pyroptosis] which affects plasma membrane organization, in Nasopharynx, Cell Line, Tumor, Cell Membrane (PMID 31993881)
- the compound results in increased positive regulation of apoptotic DNA fragmentation, in HeLa Cells (PMID 11597122)
- the compound results in increased positive regulation of apoptotic DNA fragmentation, in Caco-2 Cells (PMID 26760959)
- benzyloxycarbonyl-valyl-alanyl-aspartic acid inhibits the reaction [[norcantharidin co-treated with the compound] results in increased positive regulation of apoptotic process], in Prostate, Cell Line, Tumor (PMID 34272796)
- gingerol promotes the reaction [the compound results in increased positive regulation of apoptotic process], in HeLa Cells (PMID 28249781)
- [Ivermectin results in increased susceptibility to the compound] which results in increased positive regulation of apoptotic process, in Ovary, Epithelial Cells, Cell Line, Tumor (PMID 28811376)
- Ketoconazole promotes the reaction [the compound results in increased positive regulation of apoptotic process], in Hep G2 Cells (PMID 14512701)
- [norcantharidin co-treated with the compound] results in increased positive regulation of apoptotic process, in Prostate, Cell Line, Tumor (PMID 34272796)
- Orlistat promotes the reaction [the compound results in increased positive regulation of apoptotic process], in Hepatocytes, Cell Line, Tumor (PMID 30667213)
- [the compound co-treated with fangchinoline] results in increased positive regulation of apoptotic process, in Lung, Cell Line, Tumor (PMID 37689368)
- the compound promotes the reaction [gingerol results in increased positive regulation of apoptotic process], in HeLa Cells (PMID 28249781)
- the compound promotes the reaction [norcantharidin results in increased positive regulation of apoptotic process], in Prostate, Cell Line, Tumor (PMID 34272796)
- the compound promotes the reaction [Orlistat results in increased positive regulation of apoptotic process], in Hepatocytes, Cell Line, Tumor (PMID 30667213)
- [the compound results in decreased regulation of cellular response to drug] inhibits the reaction [fosbretabulin results in increased positive regulation of apoptotic process], in A549 Cells (PMID 32217108)
- [the compound results in decreased response to antineoplastic agent] inhibits the reaction [the compound results in increased positive regulation of apoptotic process], in Mammary Glands, Human, Cell Line, Tumor (PMID 27664577)
- [the compound results in decreased response to antineoplastic agent] inhibits the reaction [the compound results in increased positive regulation of apoptotic process], in Ovary, Cell Line, Tumor (PMID 29618387)
- the compound results in increased positive regulation of apoptotic process, in Pancreas, Cell Line, Tumor (PMID 24126434)
- the compound results in increased positive regulation of apoptotic process, in Mammary Glands, Human, Cell Line, Tumor (PMID 27664577)
- the compound results in increased positive regulation of apoptotic process, in HeLa Cells (PMID 28249781)
- the compound results in increased positive regulation of apoptotic process, in Prostate, Cell Line, Tumor (PMID 34272796)
- [the compound results in increased susceptibility to Ivermectin] which results in increased positive regulation of apoptotic process, in Ovary, Epithelial Cells, Cell Line, Tumor (PMID 28811376)
- [piperine analog co-treated with the compound] results in increased positive regulation of apoptotic process, in Ovary, Cell Line, Tumor (PMID 37244399)
- [Resveratrol co-treated with the compound] results in increased positive regulation of apoptotic process, in Nasopharynx, Epithelial Cells, Cell Line, Tumor (PMID 19828106)
- SIRT7 protein inhibits the reaction [[norcantharidin co-treated with the compound] results in increased positive regulation of apoptotic process], in Prostate, Cell Line, Tumor (PMID 34272796)
- ABCB1 protein inhibits the reaction [the compound results in decreased positive regulation of cell death], in Mammary Glands, Human, Cell Line, Tumor (PMID 27664577)
- [Cisplatin co-treated with the compound] inhibits the reaction [Cisplatin results in increased positive regulation of cell death], in Ovary, Cell Line, Tumor (PMID 20705681)
- [Cisplatin co-treated with the compound] inhibits the reaction [Doxorubicin results in increased positive regulation of cell death], in Ovary, Cell Line, Tumor (PMID 20705681)
- [Cisplatin co-treated with the compound] inhibits the reaction [Methotrexate results in increased positive regulation of cell death], in Ovary, Cell Line, Tumor (PMID 20705681)
- [Cisplatin co-treated with the compound] inhibits the reaction [the compound results in increased positive regulation of cell death], in Ovary, Cell Line, Tumor (PMID 20705681)
- Methotrexate inhibits the reaction [the compound results in increased positive regulation of cell death], in MCF-7 Cells (PMID 24736981)
- [the compound results in decreased response to antineoplastic agent] inhibits the reaction [Doxorubicin results in increased positive regulation of cell death], in Mammary Glands, Human, Cell Line, Tumor (PMID 27664577)
- the compound results in increased positive regulation of cell death, in MCF-7 Cells (PMID 24736981, 9582369)
- the compound results in increased positive regulation of cell death, in Ovary, Cell Line, Tumor (PMID 20705681, 24999622)
- the compound results in increased positive regulation of cell death, in Bone and Bones, Osteocytes, Cell Line, Tumor (PMID 25078587)
- the compound results in increased positive regulation of cell death, in Pancreas, Cell Line, Tumor (PMID 25189999)
- the compound results in increased positive regulation of cell death, in Colon, Cell Line, Tumor (PMID 25030372)
- the compound results in increased positive regulation of cell death, in Hepatocytes, Cells, Cultured (PMID 22524704)
- the compound results in increased positive regulation of cell death, in Hep G2 Cells (PMID 22524704)
- the compound results in increased positive regulation of cell death, in Hematopoietic Stem Cells, Cells, Cultured (PMID 24126434)
- the compound results in increased positive regulation of cell death, in Prostate, Cell Line, Tumor (PMID 31433962)
- the compound results in increased positive regulation of cell death, in Mammary Glands, Human, Cell Line, Tumor (PMID 31433962)
- the compound results in increased positive regulation of cell death, in HT29 Cells (PMID 31433962)
- the compound results in increased positive regulation of cell death, in HeLa Cells (PMID 31433962)
- the compound results in increased positive regulation of cell death, in Colon, Epithelial Cells, Cell Line (PMID 31433962)
- Quercetin inhibits the reaction [the compound results in increased positive regulation of cell death], in Ovary, Cell Line, Tumor (PMID 24999622)
- SOD2 protein inhibits the reaction [the compound results in increased positive regulation of cell death], in MCF-7 Cells (PMID 9582369)
- the compound results in decreased positive regulation of cell-matrix adhesion, in HeLa Cells (PMID 11597122)
- the compound results in decreased positive regulation of cell-matrix adhesion, in MCF-7 Cells (PMID 11597122)
- Quercetin inhibits the reaction [the compound results in decreased positive regulation of cell-matrix adhesion], in HeLa Cells (PMID 11597122)
- Quercetin inhibits the reaction [the compound results in decreased positive regulation of cell-matrix adhesion], in MCF-7 Cells (PMID 11597122)
- [[NOTCH1 protein results in decreased susceptibility to the compound] which results in increased positive regulation of extracellular matrix disassembly] which results in increased positive regulation of cell migration, in HeLa Cells, Extracellular Matrix (PMID 34048126)
- [the compound results in decreased regulation of cellular response to drug] which results in increased positive regulation of cell migration, in A549 Cells (PMID 32217108)
- [[the compound results in decreased regulation of cellular response to drug] which results in increased positive regulation of extracellular matrix disassembly] which results in increased positive regulation of cell migration, in HeLa Cells, Extracellular Matrix (PMID 34048126)
- [Cisplatin results in decreased response to antineoplastic agent] inhibits the reaction [the compound results in decreased positive regulation of cell population proliferation], in Lung, Cell Line, Tumor (PMID 24345465)
- [NOTCH1 protein results in decreased susceptibility to the compound] inhibits the reaction [the compound results in increased positive regulation of cell population proliferation], in HeLa Cells (PMID 34048126)
- [NOTCH1 protein results in decreased susceptibility to the compound] which results in increased positive regulation of cell population proliferation, in HeLa Cells (PMID 34048126)
- the compound results in decreased positive regulation of cell population proliferation, in Lung, Cell Line, Tumor (PMID 24345465)
- the compound results in decreased positive regulation of cell population proliferation, in HeLa Cells (PMID 28249781)
- [alisol B 23-acetate results in increased positive regulation of cellular response to drug] which results in increased susceptibility to the compound, in Hep G2 Cells, K562 Cells (PMID 15294447)
- the compound results in increased positive regulation of cysteine-type endopeptidase activity involved in execution phase of apoptosis, in PC-3 Cells (PMID 31433962)
- [the compound co-treated with andrographolide] results in increased positive regulation of cytolysis, in Mammary Glands, Human, Cell Line, Tumor (PMID 34000264)
- [the compound co-treated with Silybin] results in increased positive regulation of cytolysis, in Mammary Glands, Human, Cell Line, Tumor (PMID 34000264)
- [NOTCH1 protein results in decreased susceptibility to the compound] which results in increased positive regulation of epithelial to mesenchymal transition, in HeLa Cells (PMID 34048126)
- [the compound results in decreased regulation of cellular response to drug] which results in increased positive regulation of epithelial to mesenchymal transition, in A549 Cells (PMID 32217108)
- the compound results in increased positive regulation of epithelial to mesenchymal transition, in A549 Cells (PMID 31170432)
- [the compound co-treated with Ondansetron] results in increased positive regulation of ERK1 and ERK2 cascade, in Melanocytes, Cell Line, Tumor (PMID 34654991)
- [the compound co-treated with Tropisetron] results in increased positive regulation of ERK1 and ERK2 cascade, in Melanocytes, Cell Line, Tumor (PMID 34654991)
- [NOTCH1 protein results in decreased susceptibility to the compound] which results in increased positive regulation of extracellular matrix disassembly, in HeLa Cells, Extracellular Matrix (PMID 34048126)
- [the compound results in decreased regulation of cellular response to drug] which results in increased positive regulation of extracellular matrix disassembly, in HeLa Cells, Extracellular Matrix (PMID 34048126)
- [[the compound results in decreased regulation of cellular response to drug] which results in increased susceptibility to Triazoles analog] which results in increased positive regulation of extrinsic apoptotic signaling pathway, in A549 Cells (PMID 32217108)
- the compound results in decreased positive regulation of G2/M transition of mitotic cell cycle, in Hep G2 Cells (PMID 14512701)
- the compound results in decreased positive regulation of G2/M transition of mitotic cell cycle, in HeLa Cells (PMID 11597122)
- the compound results in decreased positive regulation of G2/M transition of mitotic cell cycle, in MCF-7 Cells (PMID 11597122)
- the compound results in decreased positive regulation of G2/M transition of mitotic cell cycle, in Mammary Glands, Human, Cell Line, Tumor (PMID 27664577)
- [the compound results in decreased response to antineoplastic agent] inhibits the reaction [the compound results in decreased positive regulation of G2/M transition of mitotic cell cycle], in Mammary Glands, Human, Cell Line, Tumor (PMID 27664577)
- Quercetin affects the reaction [the compound results in decreased positive regulation of G2/M transition of mitotic cell cycle], in HeLa Cells (PMID 11597122)
- Quercetin affects the reaction [the compound results in decreased positive regulation of G2/M transition of mitotic cell cycle], in MCF-7 Cells (PMID 11597122)
- the compound results in decreased positive regulation of microtubule polymerization, in Colon, Cell Line, Tumor (PMID 24976383)
- the compound results in decreased positive regulation of mitotic cell cycle, in MCF-7 Cells (PMID 25446499)
- the compound results in increased positive regulation of necrotic cell death, in Pancreas, Cell Line, Tumor (PMID 24126434)
- the compound results in increased positive regulation of NF-kappaB transcription factor activity, in MCF-7 Cells (PMID 9582369)
- the compound results in increased positive regulation of p38MAPK cascade, in HeLa Cells (PMID 11597122)
- the compound results in increased positive regulation of p38MAPK cascade, in MCF-7 Cells (PMID 11597122)
- Quercetin inhibits the reaction [the compound results in increased positive regulation of p38MAPK cascade], in HeLa Cells (PMID 11597122)
- Quercetin inhibits the reaction [the compound results in increased positive regulation of p38MAPK cascade], in MCF-7 Cells (PMID 11597122)
- [the compound co-treated with fangchinoline] results in increased positive regulation of reactive oxygen species biosynthetic process, in Lung, Cell Line, Tumor (PMID 37689368)
- the compound results in increased positive regulation of release of cytochrome c from mitochondria, in Hep G2 Cells (PMID 14512701)
- [norcantharidin co-treated with the compound] results in increased positive regulation of response to endoplasmic reticulum stress, in Prostate, Cell Line, Tumor (PMID 34272796)
- the compound results in increased positive regulation of response to endoplasmic reticulum stress, in Prostate, Cell Line, Tumor (PMID 34272796)
- SIRT7 protein inhibits the reaction [[norcantharidin co-treated with the compound] results in increased positive regulation of response to endoplasmic reticulum stress], in Prostate, Cell Line, Tumor (PMID 34272796)
- [Cisplatin co-treated with the compound] results in increased positive regulation of stem cell population maintenance, in Ovary, Cell Line, Tumor (PMID 20705681)
- [Cisplatin co-treated with the compound] results in increased positive regulation of stem cell proliferation, in Ovary, Cell Line, Tumor (PMID 20705681)
- the compound results in decreased positive regulation of xenobiotic detoxification by transmembrane export across the plasma membrane, in Mammary Glands, Human, Cell Line, Tumor (PMID 29625142)

Compound: Paclitaxel (MeSH D017239)
